Organism: Actinobacillus pleuropneumoniae serotype 5b (strain L20)

Member: Anhydro-N-acetylmuramic acid kinase, gene anmK (APL_1535), UniProt A3N2I3, EC 2.7.1.170
  1,6-anhydro-N-acetyl-beta-muramate + ATP + H2O = N-acetyl-D-muramate 6-phosphate + ADP + H(+) [RHEA:24952]
  Evidence for the pathway: by sequence model
Member: N-acetylmuramic acid 6-phosphate etherase, gene murQ (APL_1536), UniProt A3N2I4, EC 4.2.1.126
  N-acetyl-D-muramate 6-phosphate + H2O = N-acetyl-D-glucosamine 6-phosphate + (R)-lactate [RHEA:26410]
  Evidence for the pathway: by sequence model

Pathway: 1,6-anhydro-N-acetylmuramate degradation (amino-sugar metabolism) in Actinobacillus pleuropneumoniae serotype 5b (strain L20).
